Organism: Rhynchosporium graminicola WAI453

Genes, in cluster order
- rhyB (WAI453_008901; XMA16110.1): short-chain dehydrogenase/reductase RhyB
- rhyC (WAI453_008902; XMA16111.1): cytochrome P450 monooxygenase RhyC
- rhyD (WAI453_008903; XMA16112.1): major facilitator superfamily transporter RhyD
- rhyE (WAI453_008904; XMA16113.1): DUF3328 protein RhyE
- rhyF (WAI453_008905; XMA16114.1): DMATS-type prenyltransferase RhyF
- rhyG (WAI453_008906; XMA16115.1): 2OG-Fe(II)-dependent dioxygenase RhyG
- rhyH (WAI453_008907; XMA16116.1): glucose-methanol-choline family oxidoreductase RhyH
- rhyI (WAI453_008908; XMA16117.1): metallo-beta-lactamase-like hydrolase RhyI
- rhyJ (WAI453_008909; XMA16118.1): cytochrome P450 monooxygenase RhyJ
- rhyK (WAI453_008910; XMA16119.1): methyltransferase RhyK
- rhyL (WAI453_008911; XMA16120.1): cytochrome P450 monooxygenase RhyL
- rhyM (WAI453_008912; XMA16121.1): transcription factor RhyM
- rhyN (WAI453_008913; XMA16122.1): cytochrome P450 monooxygenase RhyN
- rhyA (WAI453_008914; XMA16123.1): polyketide synthase RhyA
- rhyO (WAI453_008915; XMA16124.1): cytochrome P450 monooxygenase RhyO
- rhyP (WAI453_008916; XMA16125.1): terpene cyclase rhyP
- rhyQ (WAI453_008917; XMA16126.1): methyltransferase RhyQ

References: PMID 39937077

The cluster makes rhynchospene A (FunBGCs FBGC00777).